Regulog: SdaR - Clostridia-1
Species: Clostridia-1
Database: RegPrecise 3
Biological process: Glycerate utilization
Effector: D-glycerate
Regulator family: SdaR
Regulator type: Transcription factor
Regulation mode: activator
Genomes: Clostridium beijerincki NCIMB 8052 (2 genes); Clostridium perfringens ATCC 13124 (1 genes); Clostridium acetobutylicum ATCC 824 (3 genes); Clostridium novyi NT (2 genes); Clostridium butyricum 5521 (2 genes)
Most common sites: TATTGTTCAAATACACAAAA, CTTTGTGCGTTTGCATAAAG, TTTTGTGCAATTGAACAAAA, TATTGTGCATTTGAACAATA, AATTGTTCAAATGCACAAAA

Regulated gene orthologs, most conserved first:
- grtP (D-glycerate transporter, GntP family): 5 of 5 genomes (Cbei_4480, CPF_0853, CAC2835, NT01CX_0983, CBY_1134)
- garK (Glycerate kinase (EC 2.7.1.31)): 4 of 5 genomes (Cbei_4479, CAC2834, NT01CX_0984, CBY_1133)
- sdaR (Glycerate utilization transcriptional regulator SdaR, SdaR family): 1 of 5 genomes (CAC2833)
